Organism: Homo sapiens
Source: DisGeNet, disease

Members (131):
- ABL1, ABTB3, ACOT1, ADAMTS17, AHR, ANXA2, ANXA4, ANXA7, APC, APCS, ASH1L, ASNS, ATF3, ATP7B, BAP1, BRAF, CCDC134, CCND1, CCR4, CDKN1B, CDKN2A, CGREF1, CHN2, CIDEA, CLSTN2, CPT1B, CRABP1, CSF2, CSF3, CTNNB1, CYP2E1, DACT2, DCD, DDX54, DPP10, EFNB2, EGLN3, ESM1, ESR1, EXOSC2, FHIT, FLCN, FOSB, FST, GADL1, GJB1, GNMT, GPX2, GPX3, GSTM1
- HCFC1, HEBP2, HERC3, HGF, HIGD2A, HMOX1, HRAS, HSDL2, IFNA13, IFT88, IGF2, IL12A, IL12B, IL2, ITIH1, JUN, KRAS, KRT18, KRT8, LARGE1, LINGO2, LTF, MACROD2, MAPK14, MYC, MYO5B, NAT2, NCOR1, NDRG1, NFE2L2, NOP16, NR1H4, NR1I3, NUDCD3, NUDT7, OAT, PDRG1, PHGDH, PLS1, PPARA, PPARG, PRICKLE2, PRKCE, PSMA4, PTER, PTPRO, RAF1, RTP3, SCD, SERPINE1
- SIX3, SLC11A2, SLC2A1, SLC38A9, SLC40A1, SLC66A3, SNX10, SPATA21, SRMS, STAC3, STAT3, TCF4, TERT, TGFA, TMEM132D, TNF, TNFSF10, TNK2, TOX3, TP53, TRIO, TTC39A, TTLL9, UGDH, WDR17, WSCD1, XPA, XPC, YIF1A, ZDHHC2, ZSCAN22

Category: Liver neoplasms